VARLITINIB
Type: chemical
Organism: Homo sapiens
Identifier: CID:42642648

Targets:
- VARLITINIB (chemical) down-regulates EGFR by chemical inhibition. Other
- VARLITINIB (chemical) down-regulates ERBB2 by chemical inhibition. Other